# Ifna15
Organism: Mus musculus

Receptors in cell-cell communication lists:
1. Ifnar1 (Interferon alpha/beta receptor 1): listed by Baccin 2020, ConnectomeDB2025; inferred from the human pair; Cytokine; secreted ligand; curators' verdict: not expressed; PMID 21856167, 17174979
2. Ifnar2 (Interferon alpha/beta receptor 2): listed by Baccin 2020, ConnectomeDB2025; inferred from the human pair; Cytokine; secreted ligand; curators' verdict: not expressed; PMID 21856167, 17174979
3. Ifnar1+Ifnar2: listed by CellChatDB v2; IFN-I signalling; secreted signaling; KEGG: mmu04060